L-arginine degradation via ADI pathway in Vibrio parahaemolyticus serotype O3:K6 (strain RIMD 2210633)

Class: Amino-acid degradation

Sub-pathway: carbamoyl phosphate from L-arginine
Step 1 of 2: Arginine deiminase, gene arcA (VP2652), UniProt Q87LG0, EC 3.5.3.6
  L-arginine + H2O = L-citrulline + NH4(+) [RHEA:19597]
  Location: Cytoplasm
  Evidence for the pathway: by sequence model
